Alkene Degradation (MetaCyc pathway class)

ModelSEED biochemistry holds 30 reactions in this class.

Broader classes: Carbohydrate Degradation; Degradation/Utilization/Assimilation

Pathways whose reactions all fall in this class (4):
- 2-methylpropene degradation (9 reactions)
- ethene and chloroethene degradation (8 reactions)
- isoprene degradation (6 reactions)
- propene degradation (7 reactions)